MNXR199302: reaction in the MetaNetX namespace

Reaction: 15alpha-stemmadenine (MNXM4829) = 17-dehydrostemmadenine (MNXM746788)
Not balanced or not checked.
Compounds:
- 15alpha-stemmadenine (MNXM4829; chebi:142674), C21H27N2O3, charge 1, SMILES C/C=C1/C[NH+]2CCC3=C(NC4=C3C=CC=C4)[C@@](CO)(C(=O)OC)[C@H]1CC2
- 17-dehydrostemmadenine (MNXM746788; chebi:142667), C21H24N2O3, charge 0, SMILES C/C=C1/CN2CCC3=C(NC4=C3C=CC=C4)[C@@](C=O)(C(=O)OC)[C@H]1CC2

The same reaction in each source database:
- KEGG R13349: 17-Dehydrostemmadenine <=> Stemmadenine
